Pathway figure: De novo threonine biosynthesis pathway
Paper: Homoserine and quorum-sensing acyl homoserine lactones as alternative sources of threonine: a potential role for homoserine kinase in insect-stage Trypanosoma brucei. Han B Ong, et al. Mol Microbiol. 2015 Jan;95(1):143-156. PMC4460637, F1

Caption: De novo threonine biosynthesis pathway. Aspartate is sequentially converted to homoserine via a series of enzymatic reactions involving aspartokinase (AspK), aspartate semialdehyde dehydrogenase (AspSD) and homoserine dehydrogenase (HSD). Homoserine is phosphorylated by HSK to form O-phospho-homoserine, a substrate for threonine synthase (ThrS) to produce threonine. Candidate genes for each of these metabolic enzymes are shown for Trypanosoma brucei and Leishmania major.
